Tricarboxylic acid cycle in Syntrophobacter fumaroxidans (strain DSM 10017 / MPOB)

Class: Carbohydrate metabolism

Sub-pathway: succinate from succinyl-CoA (ligase route)
Step 1 of 1: Succinate--CoA ligase [ADP-forming] subunit beta, gene sucC (Sfum_1703), UniProt A0LIY8, EC 6.2.1.5
  succinyl-CoA + ADP + phosphate => succinate + ATP + CoA [RHEA:17661]
  succinyl-CoA + GDP + phosphate => GTP + succinate + CoA [RHEA:22120]
  Cofactors: Mg(2+)
  Function: Succinyl-CoA synthetase functions in the citric acid cycle (TCA), coupling the hydrolysis of succinyl-CoA to the synthesis of either ATP or GTP and thus represents the only step of substrate-level phosphorylation in the TCA. The beta subunit provides nucleotide specificity of the enzyme and binds the substrate succinate, while the binding sites for coenzyme A and phosphate are found in the alpha subunit.
  Evidence for the pathway: by sequence model
